# Mirtazapine H1-Antihistamine Immune Response Action Pathway (SMP0175072, PW176759)

Organism: Homo sapiens
Category: Metabolite Pathway / Drug Action

## Summary
Mirtazapine is a first-generation ethanolamine H1-antihistamine. H1-antihistamines interfere with the agonist action of histamine at the H1 receptor and are administered to attenuate inflammatory process in order to treat conditions such as allergic rhinitis, allergic conjunctivitis, and urticaria. Reducing the activity of the NF-κB immune response transcription factor through the phospholipase C and the phosphatidylinositol (PIP2) signalling pathways also decreases antigen presentation and the expression of pro-inflammatory cytokines, cell adhesion molecules, and chemotactic factors. Furthermore, lowering calcium ion concentration leads to increased mast cell stability which reduces further histamine release. First-generation antihistamines readily cross the blood-brain barrier and cause sedation and other adverse central nervous system (CNS) effects (e.g. nervousness and insomnia). Second-generation antihistamines are more selective for H1-receptors of the peripheral nervous system (PNS) and do not cross the blood-brain barrier. Consequently, these newer drugs elicit fewer adverse drug reactions.

## Proteins
Nuclear factor NF-kappa-B p105 subunit (NFKB1, P19838); Inositol 1,4,5-trisphosphate receptor type 1 (ITPR1, Q14643); Protein kinase C alpha type (PRKCA, P17252); Voltage-dependent P/Q-type calcium channel subunit alpha-1A (CACNA1A, O00555); Voltage-dependent L-type calcium channel subunit beta-1 (CACNB1, Q02641); Voltage-dependent calcium channel subunit alpha-2/delta-2 (CACNA2D2, Q9NY47); Histamine H1 receptor (HRH1, P35367); Phospholipase

## Genes in the diagram
PRKCB, GNAQ, PLCB1

## Compounds and other labels in the diagram
Antigen; Calcium; diacylglycerol; Histamine; Inhibition; Inositol 1,4,5-trisphosphate; Mirtazapine; Phosphatidylinositol 4,5-bisphosphate; Protein

## References
PMID 22035879, PMID 7913608, PMID 2174351, PMID 31869110, PMID 29126136, PMID 11118617, PMID 10760467, PMID 9628581, PMID 7945203, PMID 7852357, PMID 7500840, PMID 11176968, PMID 10049321, PMID 8898206, PMID 1385409, PMID 1309651, PMID 7916667, PMID 9880589, PMID 10766861, PMID 10762351